CTP biosynthesis via salvage pathway in Bacillus anthracis (strain CDC 684 / NRRL 3495)

Class: Pyrimidine metabolism

Sub-pathway: CTP from cytidine
Step 1 of 3: Uridine kinase, gene udk (BAMEG_4645), UniProt C3L5Y6, EC 2.7.1.48
  uridine + ATP = UMP + ADP + H(+) [RHEA:16825]
  cytidine + ATP = CMP + ADP + H(+) [RHEA:24674]
  Location: Cytoplasm
  Evidence for the pathway: by sequence model
